Bacteria-specific polyamine biosynthetic pathways
Polyamines in Eukaryotes, Bacteria, and Archaea. Anthony J. Michael. J Biol Chem. 2016 Jul 15;291(29):14896-14903. PMC4946907, F3

Bacteria-specific polyamine biosynthetic pathways. Enzyme names are indicated in red. Carboxyspermidine (C-Spd) and carboxynorspermidine (C-Nspd) do not accumulate in wild type bacteria. Two different proteins, HSS or DHS-like HSS, can produce Hspd. The S-adenosylmethionine-dependent pathway for Spd biosynthesis is found in all three domains of life and is not shown. Similarly, the aminopropylagmatine variant pathway is also found in archaea and is not shown. The aspartate β-semialdehyde-derived aminopropyl group is shown in purple.

Text mining of the figure suggests these Homo sapiens genes: SFTPD, DAP
